Curated chemical-gene interactions, Comparative Toxicogenomics Database (part 2 of 2)
Organism: Homo sapiens

- Omeprazole inhibits the reaction [the compound results in increased leukocyte chemotaxis], in Neutrophils (PMID 17406807)
- Pantoprazole inhibits the reaction [the compound results in increased leukocyte chemotaxis], in Neutrophils (PMID 17406807)
- Puromycin inhibits the reaction [the compound results in increased leukocyte chemotaxis], in Neutrophils (PMID 6318656)
- Rifampin inhibits the reaction [the compound results in increased leukocyte chemotaxis], in Neutrophils (PMID 6318656)
- Sulfapyridine inhibits the reaction [the compound results in increased leukocyte chemotaxis], in Neutrophils (PMID 1732379, 3016092)
- sulfoxone inhibits the reaction [the compound results in increased leukocyte chemotaxis], in Neutrophils (PMID 3016092)
- Terfenadine inhibits the reaction [the compound results in increased leukocyte chemotaxis], in Eosinophils (PMID 8067599)
- Terfenadine inhibits the reaction [the compound results in increased leukocyte chemotaxis], in Neutrophils (PMID 8067599)
- Theophylline inhibits the reaction [the compound results in increased leukocyte chemotaxis], in Neutrophils (PMID 12016098)
- Tobacco Smoke Pollution promotes the reaction [the compound results in increased leukocyte chemotaxis], in Neutrophils (PMID 3037731)
- Ursodeoxycholic Acid inhibits the reaction [the compound results in increased leukocyte chemotaxis], in Neutrophils (PMID 11861947)
- Vitamin E inhibits the reaction [Chenodeoxycholic Acid inhibits the reaction [the compound results in increased leukocyte chemotaxis]], in Neutrophils (PMID 11861947)
- Vitamin E inhibits the reaction [Ursodeoxycholic Acid inhibits the reaction [the compound results in increased leukocyte chemotaxis]], in Neutrophils (PMID 11861947)
- AG 1879 inhibits the reaction [the compound results in increased leukocyte chemotaxis involved in inflammatory response], in Neutrophils, Cells, Cultured (PMID 25980585)
- honokiol inhibits the reaction [the compound results in increased leukocyte chemotaxis involved in inflammatory response], in Neutrophils, Cells, Cultured (PMID 25980585)
- the compound results in increased leukocyte chemotaxis involved in inflammatory response, in Neutrophils, Cells, Cultured (PMID 25980585)
- 1-((5-chloro-1H-indol-2-yl)carbonyl)-4-methylpiperazine inhibits the reaction [the compound results in increased leukocyte degranulation], in Granulocytes (PMID 24799603)
- Histamine inhibits the reaction [the compound results in increased leukocyte degranulation], in Granulocytes (PMID 24799603)
- JNJ28307474 inhibits the reaction [the compound results in increased leukocyte degranulation], in Granulocytes (PMID 24799603)
- JNJ28610244 inhibits the reaction [the compound results in increased leukocyte degranulation], in Granulocytes (PMID 24799603)
- the compound results in increased leukocyte degranulation, in Granulocytes (PMID 24799603)
- the compound results in increased manganese ion transmembrane transport, in Neutrophils, Cells, Cultured (PMID 8549643)
- [the compound results in increased manganese ion transmembrane transport] which results in increased uptake of Manganese, in Neutrophils, Cells, Cultured (PMID 8549643)
- nickel chloride inhibits the reaction [the compound results in increased manganese ion transmembrane transport], in Neutrophils, Cells, Cultured (PMID 8549643)
- nickel chloride inhibits the reaction [[the compound results in increased manganese ion transmembrane transport] which results in increased uptake of Manganese], in Neutrophils, Cells, Cultured (PMID 8549643)
- tolfenamic acid inhibits the reaction [the compound results in increased manganese ion transmembrane transport], in Neutrophils, Cells, Cultured (PMID 8549643)
- tolfenamic acid inhibits the reaction [[the compound results in increased manganese ion transmembrane transport] which results in increased uptake of Manganese], in Neutrophils, Cells, Cultured (PMID 8549643)
- 2-(2-amino-3-methoxyphenyl)-4H-1-benzopyran-4-one inhibits the reaction [the compound results in increased neutrophil activation], in Neutrophils (PMID 19697996)
- Ketamine inhibits the reaction [the compound results in increased neutrophil activation], in Neutrophils (PMID 12198030)
- the compound results in increased neutrophil activation, in Neutrophils (PMID 12198030, 19697996, 8067599)
- Pentoxifylline inhibits the reaction [the compound results in increased neutrophil activation], in Neutrophils (PMID 19697996)
- SB 203580 inhibits the reaction [the compound results in increased neutrophil activation], in Neutrophils (PMID 19697996)
- Terfenadine inhibits the reaction [the compound results in increased neutrophil activation], in Neutrophils (PMID 8067599)
- the compound promotes the reaction [2-(2-fluorobenzamido)benzoate ethyl ester results in decreased positive regulation of cyclic-nucleotide phosphodiesterase activity], in Neutrophils, Cells, Cultured (PMID 21457779)
- the compound promotes the reaction [[2-(2-fluorobenzamido)benzoate ethyl ester results in decreased positive regulation of cyclic-nucleotide phosphodiesterase activity] which results in increased abundance of Cyclic AMP], in Neutrophils, Cells, Cultured (PMID 21457779)
- honokiol inhibits the reaction [the compound results in increased positive regulation of cytosolic calcium ion concentration], in Neutrophils, Cells, Cultured (PMID 25980585)
- the compound results in increased positive regulation of cytosolic calcium ion concentration, in Neutrophils, Cells, Cultured (PMID 21457779, 25980585)
- honokiol inhibits the reaction [the compound results in increased positive regulation of ERK1 and ERK2 cascade], in Neutrophils, Cells, Cultured (PMID 25980585)
- the compound results in increased positive regulation of ERK1 and ERK2 cascade, in Neutrophils, Cells, Cultured (PMID 25980585)
- Enzymes and Coenzymes inhibits the reaction [SERPINC1 protein inhibits the reaction [the compound results in increased positive regulation of monocyte chemotaxis]], in Monocytes (PMID 11801740)
- the compound results in increased positive regulation of monocyte chemotaxis, in Monocytes (PMID 11801740)
- SERPINC1 protein inhibits the reaction [the compound results in increased positive regulation of monocyte chemotaxis], in Monocytes (PMID 11801740)
- apilimod inhibits the reaction [the compound results in increased positive regulation of neutrophil chemotaxis], in Neutrophils (PMID 28779020)
- bisphenol A inhibits the reaction [the compound results in increased positive regulation of neutrophil chemotaxis], in Neutrophils, Cells, Cultured (PMID 30088793)
- epicatechin gallate inhibits the reaction [the compound results in increased positive regulation of neutrophil chemotaxis], in Neutrophils, Cells, Cultured (PMID 26187476)
- [epigallocatechin gallate co-treated with gallocatechol co-treated with epicatechin gallate co-treated with Catechin analog] inhibits the reaction [the compound results in increased positive regulation of neutrophil chemotaxis], in Neutrophils, Cells, Cultured (PMID 26187476)
- epigallocatechin gallate inhibits the reaction [the compound results in increased positive regulation of neutrophil chemotaxis], in Neutrophils, Cells, Cultured (PMID 26187476)
- the compound results in increased positive regulation of neutrophil chemotaxis, in Neutrophils, Cells, Cultured (PMID 26187476, 30088793)
- the compound results in increased positive regulation of neutrophil chemotaxis, in Neutrophils (PMID 28779020)
- [1-Methyl-3-isobutylxanthine co-treated with Dinoprostone] inhibits the reaction [the compound results in increased positive regulation of neutrophil degranulation], in Neutrophils, Cells, Cultured (PMID 8549643)
- linsidomine inhibits the reaction [the compound results in increased positive regulation of neutrophil degranulation], in Neutrophils, Cells, Cultured (PMID 8549643)
- the compound results in increased positive regulation of neutrophil degranulation, in Neutrophils, Cells, Cultured (PMID 7772042, 8549643)
- tolfenamic acid inhibits the reaction [the compound results in increased positive regulation of neutrophil degranulation], in Neutrophils, Cells, Cultured (PMID 8549643)
- AG 1879 inhibits the reaction [the compound results in increased positive regulation of p38MAPK cascade], in Neutrophils, Cells, Cultured (PMID 25980585)
- honokiol inhibits the reaction [the compound results in increased positive regulation of p38MAPK cascade], in Neutrophils, Cells, Cultured (PMID 25980585)
- the compound results in increased positive regulation of p38MAPK cascade, in Neutrophils, Cells, Cultured (PMID 25980585)
- AG 1879 inhibits the reaction [the compound results in increased positive regulation of protein kinase B signaling], in Neutrophils, Cells, Cultured (PMID 25980585)
- honokiol inhibits the reaction [the compound results in increased positive regulation of protein kinase B signaling], in Neutrophils, Cells, Cultured (PMID 25980585)
- the compound results in increased positive regulation of protein kinase B signaling, in Neutrophils, Cells, Cultured (PMID 25980585)
- AG 1879 inhibits the reaction [the compound results in increased positive regulation of protein kinase C activity], in Neutrophils, Cells, Cultured (PMID 25980585)
- bisindolylmaleimide I inhibits the reaction [the compound results in increased positive regulation of protein kinase C activity], in Neutrophils, Cells, Cultured (PMID 25980585)
- honokiol inhibits the reaction [the compound results in increased positive regulation of protein kinase C activity], in Neutrophils, Cells, Cultured (PMID 25980585)
- the compound results in increased positive regulation of protein kinase C activity, in Neutrophils, Cells, Cultured (PMID 25980585)
- 2-(2-fluorobenzamido)benzoate ethyl ester inhibits the reaction [the compound results in increased positive regulation of reactive oxygen species biosynthetic process], in Neutrophils, Cells, Cultured (PMID 21457779)
- acetovanillone inhibits the reaction [the compound results in increased positive regulation of reactive oxygen species biosynthetic process], in Neutrophils (PMID 17109845)
- CSF3 protein promotes the reaction [tamibarotene promotes the reaction [the compound results in increased positive regulation of reactive oxygen species biosynthetic process]], in Fetal Blood, Hematopoietic Stem Cells, Cells, Cultured (PMID 27737899)
- CSF3 protein promotes the reaction [tamibarotene promotes the reaction [the compound results in increased positive regulation of reactive oxygen species biosynthetic process]], in Bone Marrow, Granulocyte Precursor Cells, Tumor Cells, Cultured (PMID 27737899)
- dehydroevodiamine inhibits the reaction [the compound results in increased positive regulation of reactive oxygen species biosynthetic process], in Neutrophils (PMID 17109845)
- diphenyleneiodonium inhibits the reaction [the compound results in increased positive regulation of reactive oxygen species biosynthetic process], in Neutrophils (PMID 17109845)
- Drugs, Chinese Herbal inhibits the reaction [the compound results in increased positive regulation of reactive oxygen species biosynthetic process], in Neutrophils (PMID 17109845)
- evodiamine inhibits the reaction [the compound results in increased positive regulation of reactive oxygen species biosynthetic process], in Neutrophils (PMID 17109845)
- ITGAM protein promotes the reaction [the compound results in increased positive regulation of reactive oxygen species biosynthetic process], in Blood, Leukocytes, Mononuclear, Cells, Cultured (PMID 27737899)
- ITGB2 protein promotes the reaction [the compound results in increased positive regulation of reactive oxygen species biosynthetic process], in Blood, Leukocytes, Mononuclear, Cells, Cultured (PMID 27737899)
- N-(2-(4-bromocinnamylamino)ethyl)-5-isoquinolinesulfonamide inhibits the reaction [2-(2-fluorobenzamido)benzoate ethyl ester inhibits the reaction [the compound results in increased positive regulation of reactive oxygen species biosynthetic process]], in Neutrophils, Cells, Cultured (PMID 21457779)
- N-(2-(4-bromocinnamylamino)ethyl)-5-isoquinolinesulfonamide inhibits the reaction [Rolipram inhibits the reaction [the compound results in increased positive regulation of reactive oxygen species biosynthetic process]], in Neutrophils, Cells, Cultured (PMID 21457779)
- N-(2-(4-bromocinnamylamino)ethyl)-5-isoquinolinesulfonamide promotes the reaction [the compound results in increased positive regulation of reactive oxygen species biosynthetic process], in Neutrophils, Cells, Cultured (PMID 21457779)
- the compound results in increased positive regulation of reactive oxygen species biosynthetic process, in Neutrophils (PMID 17109845)
- the compound results in increased positive regulation of reactive oxygen species biosynthetic process, in Neutrophils, Cells, Cultured (PMID 21457779)
- the compound results in increased positive regulation of reactive oxygen species biosynthetic process, in Fetal Blood, Hematopoietic Stem Cells, Cells, Cultured (PMID 27737899)
- the compound results in increased positive regulation of reactive oxygen species biosynthetic process, in Blood, Leukocytes, Mononuclear, Cells, Cultured (PMID 27737899)
- the compound results in increased positive regulation of reactive oxygen species biosynthetic process, in Bone Marrow, Granulocyte Precursor Cells, Tumor Cells, Cultured (PMID 27737899)
- Rolipram inhibits the reaction [the compound results in increased positive regulation of reactive oxygen species biosynthetic process], in Neutrophils, Cells, Cultured (PMID 21457779)
- rutecarpine inhibits the reaction [the compound results in increased positive regulation of reactive oxygen species biosynthetic process], in Neutrophils (PMID 17109845)
- Synephrine inhibits the reaction [the compound results in increased positive regulation of reactive oxygen species biosynthetic process], in Neutrophils (PMID 17109845)
- tamibarotene promotes the reaction [the compound results in increased positive regulation of reactive oxygen species biosynthetic process], in Fetal Blood, Hematopoietic Stem Cells, Cells, Cultured (PMID 27737899)
- tamibarotene promotes the reaction [the compound results in increased positive regulation of reactive oxygen species biosynthetic process], in Blood, Leukocytes, Mononuclear, Cells, Cultured (PMID 27737899)
- tamibarotene promotes the reaction [the compound results in increased positive regulation of reactive oxygen species biosynthetic process], in Bone Marrow, Granulocyte Precursor Cells, Tumor Cells, Cultured (PMID 27737899)
- AG 1879 inhibits the reaction [the compound results in increased positive regulation of release of sequestered calcium ion into cytosol], in Neutrophils, Cells, Cultured (PMID 25980585)
- Catechin analog promotes the reaction [the compound results in increased positive regulation of release of sequestered calcium ion into cytosol], in Neutrophils, Cells, Cultured (PMID 26187476)
- [epigallocatechin gallate co-treated with gallocatechol co-treated with epicatechin gallate co-treated with Catechin analog] promotes the reaction [the compound results in increased positive regulation of release of sequestered calcium ion into cytosol], in Neutrophils, Cells, Cultured (PMID 26187476)
- the compound results in increased positive regulation of release of sequestered calcium ion into cytosol, in Neutrophils, Cells, Cultured (PMID 26187476, 8549643)
- [the compound results in increased positive regulation of release of sequestered calcium ion into cytosol] which affects the localization of Calcium, in Neutrophils (PMID 19559779)
- Qingdai compound inhibits the reaction [[the compound results in increased positive regulation of release of sequestered calcium ion into cytosol] which affects the localization of Calcium], in Neutrophils (PMID 19559779)
- Cilomilast inhibits the reaction [the compound results in increased positive regulation of respiratory burst involved in inflammatory response], in Neutrophils, Cells, Cultured (PMID 11907180)
- the compound results in increased positive regulation of respiratory burst involved in inflammatory response, in Neutrophils, Cells, Cultured (PMID 11907180)
- NVP ABE171 inhibits the reaction [the compound results in increased positive regulation of respiratory burst involved in inflammatory response], in Neutrophils, Cells, Cultured (PMID 11907180)
- 2-(2-fluorobenzamido)benzoate ethyl ester inhibits the reaction [the compound results in increased positive regulation of superoxide anion generation], in Neutrophils, Cells, Cultured (PMID 21457779)
- AG 1879 inhibits the reaction [the compound results in increased positive regulation of superoxide anion generation], in Neutrophils, Cells, Cultured (PMID 25980585)
- Alprostadil inhibits the reaction [the compound results in increased positive regulation of superoxide anion generation], in Neutrophils, Cells, Cultured (PMID 21457779)
- honokiol inhibits the reaction [the compound results in increased positive regulation of superoxide anion generation], in Neutrophils, Cells, Cultured (PMID 25980585)
- KT 5720 inhibits the reaction [2-(2-fluorobenzamido)benzoate ethyl ester inhibits the reaction [the compound results in increased positive regulation of superoxide anion generation]], in Neutrophils, Cells, Cultured (PMID 21457779)
- KT 5720 inhibits the reaction [Alprostadil inhibits the reaction [the compound results in increased positive regulation of superoxide anion generation]], in Neutrophils, Cells, Cultured (PMID 21457779)
- KT 5720 inhibits the reaction [Rolipram inhibits the reaction [the compound results in increased positive regulation of superoxide anion generation]], in Neutrophils, Cells, Cultured (PMID 21457779)
- N-(2-(4-bromocinnamylamino)ethyl)-5-isoquinolinesulfonamide inhibits the reaction [2-(2-fluorobenzamido)benzoate ethyl ester inhibits the reaction [the compound results in increased positive regulation of superoxide anion generation]], in Neutrophils, Cells, Cultured (PMID 21457779)
- N-(2-(4-bromocinnamylamino)ethyl)-5-isoquinolinesulfonamide inhibits the reaction [Alprostadil inhibits the reaction [the compound results in increased positive regulation of superoxide anion generation]], in Neutrophils, Cells, Cultured (PMID 21457779)
- N-(2-(4-bromocinnamylamino)ethyl)-5-isoquinolinesulfonamide inhibits the reaction [Rolipram inhibits the reaction [the compound results in increased positive regulation of superoxide anion generation]], in Neutrophils, Cells, Cultured (PMID 21457779)
- the compound results in increased positive regulation of superoxide anion generation, in Neutrophils, Cells, Cultured (PMID 21457779, 25980585)
- [the compound results in increased positive regulation of superoxide anion generation] which results in increased abundance of Superoxides, in Neutrophils (PMID 19559779)
- Qingdai compound inhibits the reaction [[the compound results in increased positive regulation of superoxide anion generation] which results in increased abundance of Superoxides], in Neutrophils (PMID 19559779)
- Rolipram inhibits the reaction [the compound results in increased positive regulation of superoxide anion generation], in Neutrophils, Cells, Cultured (PMID 21457779)
- the compound affects reactive oxygen species metabolic process, in Lung, Cell Line, Tumor, Intracellular Space (PMID 36070022)
- [the compound affects reactive oxygen species metabolic process] which results in increased abundance of Hydrogen Peroxide, in Lung, Cell Line, Tumor, Intracellular Space (PMID 36070022)
- honokiol inhibits the reaction [the compound results in increased respiratory burst involved in inflammatory response], in Neutrophils, Cells, Cultured (PMID 25980585)
- the compound results in increased respiratory burst involved in inflammatory response, in Neutrophils, Cells, Cultured (PMID 25980585)
- 1-(5-Isoquinolinesulfonyl)-2-Methylpiperazine promotes the reaction [cystathionine ketimine promotes the reaction [[the compound results in increased superoxide anion generation] which results in increased abundance of Superoxides]], in Neutrophils (PMID 10708546)
- 1-(5-Isoquinolinesulfonyl)-2-Methylpiperazine promotes the reaction [N-acetyl-S-(3-oxo-3-carboxy-n-propyl)cysteine promotes the reaction [[the compound results in increased superoxide anion generation] which results in increased abundance of Superoxides]], in Neutrophils (PMID 10708546)
- cyclosporin H inhibits the reaction [[the compound results in increased superoxide anion generation] which results in increased abundance of Superoxides], in Neutrophils (PMID 34144024)
- cystathionine ketimine promotes the reaction [[the compound results in increased superoxide anion generation] which results in increased abundance of Superoxides], in Neutrophils (PMID 10708546)
- epsilon-viniferin inhibits the reaction [[the compound results in increased superoxide anion generation] which results in increased abundance of Superoxides], in Neutrophils (PMID 34144024)
- Genistein inhibits the reaction [cystathionine ketimine promotes the reaction [[the compound results in increased superoxide anion generation] which results in increased abundance of Superoxides]], in Neutrophils (PMID 10708546)
- Genistein inhibits the reaction [N-acetyl-S-(3-oxo-3-carboxy-n-propyl)cysteine promotes the reaction [[the compound results in increased superoxide anion generation] which results in increased abundance of Superoxides]], in Neutrophils (PMID 10708546, 9437538)
- herbimycin inhibits the reaction [N-acetyl-S-(3-oxo-3-carboxy-n-propyl)cysteine promotes the reaction [[the compound results in increased superoxide anion generation] which results in increased abundance of Superoxides]], in Neutrophils (PMID 9437538)
- lipopolysaccharide, E. coli O26-B6 promotes the reaction [the compound results in increased superoxide anion generation], in Neutrophils (PMID 16389571)
- manganese chloride inhibits the reaction [the compound results in increased superoxide anion generation], in Neutrophils (PMID 22906169)
- N-acetyl-S-(3-oxo-3-carboxy-n-propyl)cysteine promotes the reaction [[the compound results in increased superoxide anion generation] which results in increased abundance of Superoxides], in Neutrophils (PMID 10708546, 9437538)
- the compound results in increased superoxide anion generation, in Neutrophils (PMID 16389571, 22906169, 34144024)
- [the compound results in increased superoxide anion generation] which results in increased abundance of Superoxides, in Neutrophils (PMID 10708546, 34144024, 9437538)
- Quercetin inhibits the reaction [lipopolysaccharide, E. coli O26-B6 promotes the reaction [the compound results in increased superoxide anion generation]], in Neutrophils (PMID 16389571)
- Staurosporine promotes the reaction [N-acetyl-S-(3-oxo-3-carboxy-n-propyl)cysteine promotes the reaction [[the compound results in increased superoxide anion generation] which results in increased abundance of Superoxides]], in Neutrophils (PMID 9437538)
- tryptophyl-arginyl-tryptophyl-tryptophyl-tryptophyl-tryptophanamide promotes the reaction [epsilon-viniferin inhibits the reaction [[the compound results in increased superoxide anion generation] which results in increased abundance of Superoxides]], in Neutrophils (PMID 34144024)

Compound: N-Formylmethionine Leucyl-Phenylalanine (MeSH D009240)
